# C1y-C2x:O1a-*:C1y+C2x-C1y+C2x; C2y-C1y:*-*:C1x+C1y+C2x-C1x+C1y+C2x
KEGG reaction class RC03280 (atom-type changes at the reaction centre, the different atoms and the matched atoms)

Substrate-product pairs:
Dihydromonacolin L acid / 3alpha-Hydroxy-3,5-dihydromonacolin L acid

Reactions:
Dihydromonacolin L acid + Oxygen + [Reduced NADPH---hemoprotein reductase] <=> 3alpha-Hydroxy-3,5-dihydromonacolin L acid + [Oxidized NADPH---hemoprotein reductase] + H2O (R10791)

Pathways:
Biosynthesis of various other secondary metabolites (rn00997)
Metabolic pathways (rn01100)
Biosynthesis of secondary metabolites (rn01110)

Orthologs:
dihydromonacolin L/monacolin L hydroxylase [EC:1.14.14.124 1.14.14.125] (K20980)
